Compound: 17beta-Hydroxy-3-methoxyestra-1,3,5(10)-triene-17-carbonitrile
KEGG compound C15062

Properties
  Formula: C20H25NO2
  Exact mass: 311.1885
  Mol weight: 311.42

Cross-references
  PubChem: 17396059
  ChEBI: 79582
  NIKKAJI: J2.791.800J
